tyrosine biosynthesis IV

Organism: Homo sapiens
Source: HumanCyc 17.1

Identifier: PWY-6134
Pathway class: L-tyrosine Biosynthesis
Evidence: computational, experimental
References: PMID 4265522

Summary:
In humans, L-phenylalanine is an indispensable dietary amino acid, which may either be used for protein synthesis or converted to the amino acid L-tyrosine, the precursor for catecholamine and thyroid hormone synthesis. L-tyrosine is not considered an indispensable component of diet, despite being an essential component of body proteins, because it can be synthesized from L-phenylalanine [PMID 4265522, 1093910]. phenylalanine 4-monooxygenase (EC 1.14.16.1) is responsible for the irreversible oxidation of the essential amino acid L-phenylalanine to L-tyrosine. The enzyme is found mostly in the liver [PMID 4004813] and in the kidney [PMID 10655515], and its subcellular location is the cytoplasm. The enzyme, whose active form is tetrameric, requires the binding of L-phenylalanine to the regulatory domain in order to promote phosphorylation of Ser16, followed by a conformational change, which allows the formation of active tetramers from inactive precursor dimers. Once the active tetrameric form of the enzyme has been produced, L-phenylalanine and the cofactor 5,6,7,8-tetrahydrobiopterin can bind to the active site domain initiating catalysis. In addition, phenylalanine 4-monooxygenase is tightly coupled to pterin-4α-carbinolamine dehydratase (EC 4.2.1.96), the key enzyme that is responsible for the recycling of the cofactor 5,6,7,8-tetrahydrobiopterin. It has been shown that pterin-4α-carbinolamine dehydratase increases the rate of phenylalanine 4-monooxygenase 7-fold, and converts the product 4a-hydroxy-L-erythro-5,6,7,8-tetrahydrobiopterin to a 7,8-dihydrobiopterin by dehydration, which is further reduced to 5,6,7,8-tetrahydrobiopterin in the presence of NADH by dihydropteridine reductase (EC 1.6.99.7).

Reactions in order:
1. tetrahydrobiopterin + L-phenylalanine + oxygen => L-tyrosine + 4α-hydroxy-tetrahydrobiopterin (EC 1.14.16.1; PHENYLALANINE-4-MONOOXYGENASE-RXN)
   enzyme: Phenylalanine-4-hydroxylase, encoded by PAH. Note: The subunit molecular mass was determined by SDS-PAGE [PMID 3298976].
   enzyme: phenylalanine hydroxylase, encoded by PAH; cofactors: tetrahydrobiopterin; activated by L-phenylalanine (allosteric); evidence: experimental, PMID 3298976. Note: Phenylalanine hydroxylase catalyzes the oxidation of phenylalanine to tyrosine. A deficiency of phenylalanine hydroxylase in humans causes the majority of cases of the inherited metabolic disorder phenylketonuria [PMID 9637722]. Regulation by substrate L-phenylalanine (an allosteric activator), electron donor tetrahydrobiopterin (a negative effector), and serine phosphorylation, has been studied for the tetrameric, recombinant human enzyme expressed in Escherichia coli [PMID 12603331]. The catalytic mechanism of the human enzyme has also been studied [PMID 15917086]. Phenylalanine hydroxylase is a member of the family of tetrahydrobiopterin dependent aromatic amino acid hydroxylases that includes tyrosine hydroxylase and tryptophan hydroxylase. They are non-heme, ferrous iron containing enzymes. The eukaryotic enzymes are homotetramers containing an N-terminal regulatory domain, a catalytic domain, and a C-terminal tetramerization domain (reviewed in [PMID 14640675]). In mammals phenylalanine hydroxylase is a liver enzyme that catalyzes the degradation of excess dietary phenylalanine. The crystal structure of the catalytic domain of the human enzyme has been determined [PMID 11718561]. The native molecular mass was determined by gel filtration chromatography [PMID 3298976].

Genes (1): PAH
